MNXR177295: RXN-8722.c

Reaction: 3-O-digalloyl-1,2,4,6-tetra-O-beta-D-galloylglucose (MNXM10072) + beta-D-glucose (MNXM1364060) = H(+) (MNXM1) + 1,2,3,4,6-pentakis-O-galloyl-beta-D-glucose (MNXM2901) + 1-O-galloyl-beta-D-glucose (MNXM726679)
Mass and charge balanced.
Compounds:
- 3-O-digalloyl-1,2,4,6-tetra-O-beta-D-galloylglucose (MNXM10072; metacycM:CPD-8954), C48H36O30, charge 0, SMILES O=C(OC[C@H]1O[C@@H](OC(=O)C2=CC(O)=C(O)C(O)=C2)[C@H](OC(=O)C2=CC(O)=C(O)C(O)=C2)[C@@H](OC(=O)C2=CC(O)=C(O)C(OC(=O)C3=CC(O)=C(O)C(O)=C3)=C2)[C@@H]1OC(=O)C1=CC(O)=C(O)C(O)=C1)C1=CC(O)=C(O)C(O)=C1
- beta-D-glucose (MNXM1364060; chebi:15903), C6H12O6, charge 0, SMILES OC[C@H]1O[C@@H](O)[C@H](O)[C@@H](O)[C@@H]1O
- H(+) (MNXM1; mnx:PROTON), H, charge 1, SMILES [H+]
- 1,2,3,4,6-pentakis-O-galloyl-beta-D-glucose (MNXM2901; chebi:145902), C41H31O26, charge -1, SMILES O=C(OC[C@H]1O[C@@H](OC(=O)C2=CC(O)=C([O-])C(O)=C2)[C@H](OC(=O)C2=CC(O)=C(O)C(O)=C2)[C@@H](OC(=O)C2=CC(O)=C(O)C(O)=C2)[C@@H]1OC(=O)C1=CC(O)=C(O)C(O)=C1)C1=CC(O)=C(O)C(O)=C1
- 1-O-galloyl-beta-D-glucose (MNXM726679; chebi:15834), C13H16O10, charge 0, SMILES O=C(O[C@@H]1O[C@H](CO)[C@@H](O)[C@H](O)[C@H]1O)C1=CC(O)=C(O)C(O)=C1
EC numbers: 2.3.1.-

The same reaction in each source database:
- ModelSEED rxn25107 (RXN-8722.c): beta-Glucogallin + Pentagalloyl-beta-D-glucose = beta-D-Glucose + 3-O-digalloyl-1,2,4,6-tetra-O-beta-D-galloylglucose
